References for The Cytohemolysin (CHL) Family (TC 1.C.14)

Alm, R.A., U.H. Stroeher, and P.A. Manning. (1988). Extracellular proteins of Vibrio cholerae: Nucleotide sequence of the structural gene (hlyA) for the haemolysin of the haemolytic El Tor strain 017 and characterization of the hlyA mutation in the non-haemolytic classical strain 569B. Mol. Microbiol. 2: 481-488.
Chattopadhyay, K., D. Bhattacharyya, and K.K. Banerjee. (2002). Vibrio cholerae hemolysin. Eur. J. Biochem. 269: 4351-4358.
Cyr, N. (2018). Piercing the lipid raft: the case of cytolysin. Biochem. J. 475: 3917-3919.
De S., Bubnys A., Alonzo F 3rd., Hyun J., Lary JW., Cole JL., Torres VJ. and Olson R. (2015). The Relationship between Glycan Binding and Direct Membrane Interactions in Vibrio cholerae Cytolysin, a Channel-forming Toxin. J Biol Chem. 290(47):28402-15.
De, S. and R. Olson. (2011). Crystal structure of the Vibrio cholerae cytolysin heptamer reveals common features among disparate pore-forming toxins. Proc. Natl. Acad. Sci. USA 108: 7385-7390.
Dutta S., Mazumdar B., Banerjee KK. and Ghosh AN. (2010). Three-dimensional structure of different functional forms of the Vibrio cholerae hemolysin oligomer: a cryo-electron microscopic study. J Bacteriol. 192(1):169-78.
Elluri, S., C. Enow, S. Vdovikova, P.K. Rompikuntal, M. Dongre, S. Carlsson, A. Pal, B.E. Uhlin, and S.N. Wai. (2014). Outer Membrane Vesicles Mediate Transport of Biologically Active Vibrio cholerae Cytolysin (VCC) from V. cholerae Strains. PLoS One 9: e106731.
Gupta, T., A.K. Mondal, I. Pani, K. Chattopadhyay, and S.K. Pal. (2022). Elucidating liquid crystal-aqueous interface for the study of cholesterol-mediated action of a β-barrel pore forming toxin. Soft Matter 18: 5293-5301.
Kathuria, R. and K. Chattopadhyay. (2018). Vibrio cholerae cytolysin: Multiple facets of the membrane interaction mechanism of a β-barrel pore-forming toxin. IUBMB Life 70: 260-266.
Khilwani, B. and K. Chattopadhyay. (2015). Signaling beyond Punching Holes: Modulation of Cellular Responses by Vibrio cholerae Cytolysin. Toxins (Basel) 7: 3344-3358.
Krantz, B.A., R.A. Melnyk, S. Zhang, S.J. Juris, D.B. Lacy, Z. Wu, A. Finkelstein, and R.J. Collier. (2005). A phenylalanine clamp catalyzes protein translocation through the anthrax toxin pore. Science 309: 777-781.
Lohner S., Walev I., Boukhallouk F., Palmer M., Bhakdi S. and Valeva A. (2009). Pore formation by Vibrio cholerae cytolysin follows the same archetypical mode as beta-barrel toxins from gram-positive organisms. FASEB J. 23(8):2521-8.
Miyoshi, S., Y. Abe, M. Senoh, T. Mizuno, Y. Maehara, and H. Nakao. (2011). Inactivation of Vibrio vulnificus hemolysin through mutation of the N- or C-terminus of the lectin-like domain. Toxicon 57: 904-908.
Mondal, A.K., N. Sengupta, M. Singh, R. Biswas, K. Lata, I. Lahiri, S. Dutta, and K. Chattopadhyay. (2022). Glu289 residue in the pore-forming motif of Vibrio cholerae cytolysin is important for efficient β-barrel pore formation. J. Biol. Chem. 298: 102441. [Epub: Ahead of Print]
Mondal, A.K., P. Verma, N. Sengupta, S. Dutta, S.B. Pandit, and K. Chattopadhyay. (2020). Tyrosine in the hinge region of the pore-forming motif regulates oligomeric β-barrel pore formation by Vibrio cholerae cytolysin. Mol. Microbiol. [Epub: Ahead of Print]
Olson R, Gouaux E. (2005). Crystal structure of the Vibrio cholerae cytolysin (VCC) pro-toxin and its assembly into a heptameric transmembrane pore. J Mol Biol. 350: 997-1016.
Pantano, S. and C. Montecucco. (2006). A molecular model of the Vibrio cholerae cytolysin transmembrane pore. Toxicon 47: 35-40.
Paul K. and Chattopadhyay K. (2012). Single point mutation in Vibrio cholerae cytolysin compromises the membrane pore-formation mechanism of the toxin. FEBS J. 279(21):4039-51.
Paul K. and Chattopadhyay K. (2014). Pre-pore oligomer formation by Vibrio cholerae cytolysin: insights from a truncated variant lacking the pore-forming pre-stem loop. Biochem Biophys Res Commun. 443(1):189-93.
Paul, K. and K. Chattopadhyay. (2011). Unfolding distinguishes the Vibrio cholerae cytolysin precursor from the mature form of the toxin. Biochemistry 50: 3936-3945.
Rai AK. and Chattopadhyay K. (2014). Trapping of Vibrio cholerae cytolysin in the membrane-bound monomeric state blocks membrane insertion and functional pore formation by the toxin. J Biol Chem. 289(24):16978-87.
Rai AK. and Chattopadhyay K. (2015). Revisiting the membrane interaction mechanism of a membrane-damaging beta-barrel pore-forming toxin Vibrio cholerae cytolysin. Mol Microbiol. 97(6):1051-62.
Rai AK., Kundu N. and Chattopadhyay K. (2015). Physicochemical constraints of elevated pH affect efficient membrane interaction and arrest an abortive membrane-bound oligomeric intermediate of the beta-barrel pore-forming toxin Vibrio cholerae cytolysin. Arch Biochem Biophys. 583:9-17.
Rai, A.K. and K. Chattopadhyay. (2016). Revisiting the oligomerization mechanism of Vibrio cholerae cytolysin, a β-barrel pore-forming toxin. Biochem. Biophys. Res. Commun. 474: 421-427.
Rai, A.K., K. Paul, and K. Chattopadhyay. (2013). Functional mapping of the lectin activity site on the β-prism domain of vibrio cholerae cytolysin: implications for the membrane pore-formation mechanism of the toxin. J. Biol. Chem. 288: 1665-1673.
Rivas, A.J., G. von Hoven, C. Neukirch, M. Meyenburg, Q. Qin, S. Füser, K. Boller, M.L. Lemos, C.R. Osorio, and M. Husmann. (2015). Phobalysin, a Small β-Pore-Forming Toxin of Photobacterium damselae subsp. damselae. Infect. Immun. 83: 4335-4348.
Saka H.A., C. Bidinost, C. Sola, P. Carranza, C. Collino, S. Ortiz, J.R. Echenique, J.L. Bocco. (2008). Vibrio cholerae cytolysin is essential for high enterotoxicity and apoptosis induction produced by a cholera toxin gene-negative V. cholerae non-O1, non-O139 strain. Microb Pathog. 44: 118-128.
Sengupta, N., A.K. Mondal, S. Mishra, K. Chattopadhyay, and S. Dutta. (2021). Single-particle cryo-EM reveals conformational variability of the oligomeric VCC β-barrel pore in a lipid bilayer. J. Cell Biol. 220:.
Valeva, A., I. Walev, F. Boukhallouk, T.M. Wassenaar, N. Heinz, J. Hedderich, S. Lautwein, M. Möcking, S. Weis, A. Zitzer, and S. Bhakdi. (2005). Identification of the membrane penetrating domain of Vibrio cholerae cytolysin as a β-barrel structure. Mol. Microbiol. 57: 124-131.
von Hoven, G., A.J. Rivas, C. Neukirch, M. Meyenburg, Q. Qin, S. Parekh, N. Hellmann, and M. Husmann. (2017). Repair of a Bacterial Small β-Barrel Toxin Pore Depends on Channel Width. MBio 8:.
Zitzer, A., O. Zitzer, S. Bhakdi, and M. Palmer. (1999). Oligomerization of Vibrio cholerae cytolysin yields a pentameric pore and has a dual specificity for cholesterol and sphingolipids in the target membrane. J. Biol. Chem. 274: 1375-1380.